Phenacetin
Canis lupus familiaris, Comparative Toxicogenomics Database, MeSH D010615

Phenacetin results in decreased activity of protein alternative form:
- PTGS1 (PMID 12242329)

Interactions in context:
- CYP1A protein results in decreased ethylation of Phenacetin (PMID 15677349)
- CYP1A2 protein affects the metabolism of Phenacetin (PMID 15801540)
